Regulon: MerR regulon
Species: Delftia acidovorans SPH-1
Database: RegPrecise 3
Biological process: Mercury resistance
Effector: Mercury ion, (Hg2+)
Regulator family: MerR
Regulator locus tag: Daci_0486
Regulog: MerR - Comamonadaceae
Regulator type: Transcription factor
Regulation mode: activator
Size: 3 genes in 1 operons
Method: comparative genomics reconstruction; positions are relative to the first gene's start codon

Regulated operons:
Operon merT-merP-merA
  Site: ACTCCGTAGTTGACTACGGAAG at -63 (score 6.2)
  merT (Daci_0485): Mercury uptake inner membane protein
  merP (Daci_0484): Periplasmic mercury (+2) binding protein
  merA (Daci_0483): Mercuric ion reductase (EC 1.16.1.1)
